Complex: bZIP transcription factor complex, ATF4-NFE2L1
Organism: Homo sapiens
Complex Portal accession: CPX-6569
Also called: ATF4-NRF1 transcription factor complex
Assembly: Heterodimer

Transcription factor complex which binds to a specific DNA consensus sequence to regulate transcription. The DNA recognition sequence depends on the composition of the bZIP dimer with the complex either binding to the preferred region of one of the partners or to a novel bZIP cognate site. ATF4 acts both as a regulator of normal cellular processes and also coordinates the general retrograde response to stress, acting downstream of the integrated stress response signaling pathways to decrease global translation.

Properties: Dimerization is mediated by the basic leucine-zipper (bZIP) 60-80 amino acid domain, consisting of a highly conserved DNA binding basic region and a more diversified leucine zipper dimerization region. The latter domain adopts an alpha helical structure where leucine, or leucine-like, side chains line up on the same side of the helix and interact with the alpha helix of the leucine zipper of the other family member to enable dimer formation. DNA binding specificity appears to be linked to low-affinity binding sites which guide transcription factors to their cognate target sites.

Gene Ontology: nucleus (GO:0005634); regulation of transcription by RNA polymerase II (GO:0006357); RNA polymerase II transcription regulatory region sequence-specific DNA binding (GO:0000977); DNA-binding transcription factor activity, RNA polymerase II-specific (GO:0000981); RNA polymerase II transcription regulator complex (GO:0090575); integrated stress response signaling (GO:0140467)

Components:
1. ATF4 (Cyclic AMP-dependent transcription factor ATF-4, UniProt P18848), 1 copy
2. NFE2L1 processed chain (Endoplasmic reticulum membrane sensor NFE2L1, UniProt Q14494-PRO_0000443103), 1 copy

Evidence: physical interaction evidence used in manual assertion (ECO:0000353); intact:EBI-10892223
References: PMID 23661758, PMID 28186491, PMID 28566324, PMID 20102225